# (Gal)3 (GalNAc)2 (GlcNAc)1 (LFuc)1 (Neu5Ac)1
KEGG glycan G04931

[Properties]
* Mass: 1551.4
* Composition: (Gal)3 (GalNAc)2 (GlcNAc)1 (LFuc)1 (Neu5Ac)1

[Cross-references]
* CCSD
* GlyTouCan: G17807OB
* JCGGDB: JCGG-STR011302

[References]
* Nasir-Ud-Din et al. Structure of sialyloligosaccharides isolated from bonnet monkey (Macaca radiata) cervical mucus glycoproteins exhibiting multiple blood group activities. J Biol Chem 261:1992-7 (1986) PMID:3944123
